Organism: Homo sapiens

Complexes listed under this subunit:
ANPR-A receptor complex: [this subunit] x2 [ComplexPortal, PDB; PMID 14755292, 10894551, 15117952, 14600147; PDB:8tga, PDB:9bcl, PDB:9bcp, PDB:9bcn, PDB:9bcv, PDB:9bcs, PDB:9bco]

Subunit: NPR1